Curated chemical-gene interactions, Comparative Toxicogenomics Database
Organism: Homo sapiens

The compound results in increased expression of mRNA:
- ADRB1, ANXA5, BAX, CACNB4, CCL2, CCR4, CCR7, CD40, CD68, CES1, CSF1, CSF2, CSF3, ECE1, FN1, HLA-DRA, HMOX1, HRH1, HRH2, ICAM1, IL1A, IL5, LTA, MC2R, NFKB2, PTAFR, PTGFR, PTGIR, PTGS2, RPL3L, SELE, TBXA2R, TBXAS1, TFRC, TNFRSF1B, VEGFA (PMID 22398240)
- ATF3, BCL2, CXCL8, CXXC1, FAS, IL10, IL6, TF, TGFB1, TNF (PMID 22076105)
- MIR148B, MIR199B, MIR24-1, MIR331, MIR374A, MIR96, MIRLET7D, MIRLET7E (PMID 21563230)
- PARP1 (PMID 21543585)

The compound affects the expression of mRNA:
- ADD1, ADGRG6, AGAP7P, ASB9, ATL2, ATM, ATRN, CCR2, CD86, CTBP2, FBXL12, FGL2, FKBP1A, FNTA, GIMAP6, GLRX, HMGXB3, IFT74, ITGA4, LIFR, LRPAP1, LZTR1, MAEA, MAFB, MIEF1, MS4A6A, MUSK, MYO5A, MYO7A, NIPSNAP3B, PATZ1, PPIG, PREPL, PRKACA, PRKCSH, RUNX1, SERINC3, SIRT6, SLC44A4, SLC6A14, SORBS2, TRAT1, UVRAG, WFDC2, YWHAB, ZNF140 (PMID 17297452)
- ANXA2 (PMID 20682992)

The compound results in decreased expression of mRNA:
- ADRB2, AGTR1, ANXA3, B2M, CACNA2D1, CD34, CD4, CYSLTR1, EDN1, FAS, IL1A, ITGB2, MAPK1, PLCB4, PLCD1, PLCE1, PLCG1, PTGER2, PTGIS, TFRC, TNFRSF1B (PMID 22398240)
- CACNA2D2, EPB41L3, FOSB, GADD45A, IGF2BP3, LTBP1, MIR1224, MIR202, MIR605, MIR671, MIR939, MTSS1, NCALD (PMID 21563230)
- CALB2, CCN2, CDKN2A, CNTN1, FGF10, GGT1, GLYAT, PAK3, PTK2B, TGFB1 (PMID 22076105)
- FOXO1 (PMID 27042963)
- TGFBI (PMID 16920672)

The compound results in increased expression of protein:
- CCL11, CCL3, CCL5, CLEC11A, CSF1, CXCL1, CXCL12, CXCL8, HGF, IFNA2, IFNG, IL17A, IL2RA, IL4, MIF (PMID 25162674)
- PRDX1, PRDX2, TPM4 (PMID 22537621)
- CDKN1A (PMID 11453316)
- CFD (PMID 22832039)
- MSLN (PMID 19190155)
- NOS2 (PMID 25466987)
- SPP1 (PMID 16221779)
- TP53 (PMID 8049841)
- TXN (PMID 27032653)

The compound affects the methylation of gene:
- COLGALT2, GPR135, NPTN, NRG2, RARB, TPO, TRPC3 (PMID 28722770)

The compound results in increased mutagenesis of gene:
- BAP1 (PMID 26463840)
- CDKN2A (PMID 19375815)
- KRAS (PMID 12725029)

The compound results in decreased expression of:
- BBC3, BCL2L11, FASLG (PMID 27042963)

The compound results in increased methylation of promoter:
- CDKN2A, RASSF1 (PMID 15911247)

The compound results in increased secretion of protein:
- CXCL8 (PMID 8720280)
- TNF (PMID 18709470)

The compound results in increased expression of:
- SP1 (PMID 15636197)
- TNFRSF1A (PMID 18709470)

The compound affects the localization of protein:
- TP53, TP73 (PMID 25466987)

The compound affects the expression of protein:
- GSTM3 (PMID 7614465)

The compound results in increased activity of protein:
- MAPK14 (PMID 10660835)

The compound results in increased expression of protein modified form:
- MSLN (PMID 27032653)

Interactions in context:
- ATM alternative form affects the susceptibility to the compound (PMID 28687356)
- BRCA1 alternative form affects the susceptibility to the compound (PMID 28687356)
- BRCA2 alternative form affects the susceptibility to the compound (PMID 28687356)
- CARD18 mRNA affects the susceptibility to the compound (PMID 22514692)
- CARD8 gene SNP affects the susceptibility to the compound (PMID 24142982)
- CEP350 gene SNP affects the susceptibility to the compound (PMID 26139392)
- [the compound results in increased expression of CFD protein] which results in increased expression of IL6 protein (PMID 22832039)
- ENOX2 mRNA alternative form affects the susceptibility to the compound (PMID 26807072)
- EPHX1 gene polymorphism affects the susceptibility to the compound (PMID 17159790)
- EPHX1 protein affects the susceptibility to the compound (PMID 15993904)
- Plicamycin inhibits the reaction [the compound results in increased expression of F3 mRNA] (PMID 15636197)
- FANCC alternative form affects the susceptibility to the compound (PMID 28687356)
- FANCF alternative form affects the susceptibility to the compound (PMID 28687356)
- FANCI alternative form affects the susceptibility to the compound (PMID 28687356)
- [the compound results in decreased expression of FOXO1 mRNA] which results in decreased susceptibility to the compound (PMID 27042963)
- FTH1 gene SNP affects the susceptibility to the compound (PMID 26818092)
- GSTM1 gene polymorphism affects the susceptibility to the compound (PMID 20847076)
- GSTM1 gene polymorphism results in increased susceptibility to the compound (PMID 18420450)
- GSTP1 gene polymorphism affects the susceptibility to the compound (PMID 17159790)
- GSTT1 gene polymorphism affects the susceptibility to the compound (PMID 20847076)
- GSTT1 protein affects the susceptibility to the compound (PMID 17563610)
- HEPH gene SNP affects the susceptibility to the compound (PMID 26818092)
- MIRLET7BHG gene SNP affects the susceptibility to the compound (PMID 26199339)
- MPO gene polymorphism results in increased susceptibility to the compound (PMID 12111688)
- MS4A1 mRNA affects the susceptibility to the compound (PMID 22514692)
- NAT2 protein polymorphism affects the susceptibility to the compound (PMID 15993904)
- NLRP3 gene SNP affects the susceptibility to the compound (PMID 24142982)
- PALB2 alternative form affects the susceptibility to the compound (PMID 28687356)
- the compound results in increased expression of and results in decreased activity of PARP1 protein (PMID 21543585)
- PMS1 alternative form affects the susceptibility to the compound (PMID 28687356)
- SERPINA1 gene polymorphism results in increased susceptibility to the compound (PMID 12368052, 14748049)
- SLX4 alternative form affects the susceptibility to the compound (PMID 28687356)
- [the compound, Serpentine results in decreased susceptibility to the compound] which results in increased expression of SMAD2 mRNA (PMID 25358858)
- [the compound, Serpentine results in decreased susceptibility to the compound] which results in increased phosphorylation of SMAD2 protein (PMID 25358858)
- [the compound, Serpentine results in decreased susceptibility to the compound] which results in decreased expression of and results in increased phosphorylation of SMAD3 protein (PMID 25358858)
- [the compound, Serpentine results in decreased susceptibility to the compound] which results in decreased expression of SMAD3 mRNA (PMID 25358858)
- TF gene SNP affects the susceptibility to the compound (PMID 26818092)
- TGFB1 gene SNP affects the susceptibility to the compound (PMID 24142982)
- TGFB1 protein polymorphism affects the susceptibility to the compound (PMID 19349911)
- [the compound, Serpentine results in decreased susceptibility to the compound] which results in decreased expression of TGFBR2 mRNA (PMID 25358858)
- TIMP2 gene SNP affects the susceptibility to the compound (PMID 24142982)
- TNF polymorphism affects the susceptibility to the compound (PMID 20486865)
- TP53 gene SNP affects the susceptibility to the compound (PMID 23435014)
- XPC alternative form affects the susceptibility to the compound (PMID 28687356)
- XRCC1 gene polymorphism results in increased susceptibility to the compound (PMID 16564556)
- XRCC1 protein affects the susceptibility to the compound (PMID 16944782)
- XRCC3 gene polymorphism results in increased susceptibility to the compound (PMID 16564556)

Effects on cell and tissue processes:
- the compound results in increased cell death, in Epidermis, Cells (PMID 15958571)
- [the compound results in increased expression of CFD protein] which results in increased cytokine production involved in inflammatory response, in Plasma (PMID 22832039)
- the compound affects DNA metabolic process, in Lung (PMID 24926563)
- the compound results in increased DNA modification, in Blood, Lymphocytes (PMID 21543585)
- [the compound results in increased DNA modification] which results in increased abundance of 8-Hydroxy-2'-Deoxyguanosine, in Blood, Lymphocytes (PMID 21543585)
- the compound results in increased gene expression, in Serum (PMID 25940505)
- [the compound results in increased expression of CFD protein] which results in increased inflammatory response, in Serum, Erythrocytes (PMID 22832039)
- [the compound results in increased expression of CFD protein] which results in increased interleukin-6 production, in Plasma (PMID 22832039)
- [the compound, Serpentine results in decreased susceptibility to the compound] inhibits the reaction [TGFB1 protein results in increased negative regulation of cell population proliferation], in T-Lymphocytes, Cell Line, Transformed (PMID 25358858)
- [the compound results in decreased susceptibility to the compound] which results in decreased positive regulation of apoptotic process, in T-Lymphocytes, Cell Line, Tumor (PMID 21357438)
- the compound results in increased positive regulation of apoptotic process, in T-Lymphocytes, Cell Line (PMID 27042963)
- the compound results in increased positive regulation of apoptotic process, in T-Lymphocytes, Cell Line, Tumor (PMID 21357438)
- the compound, Serpentine inhibits the reaction [the compound results in increased positive regulation of apoptotic process], in T-Lymphocytes, Cell Line, Transformed (PMID 25358858)
- the compound results in increased positive regulation of chemokine (C-C motif) ligand 5 production, in Serum (PMID 25162674)
- the compound results in increased positive regulation of nitric oxide biosynthetic process, in Lung, Epithelial Cells, Cell Line, Tumor (PMID 25466987)
- [the compound results in increased positive regulation of nitric oxide biosynthetic process] which results in increased secretion of Nitric Oxide, in Lung, Epithelial Cells, Cell Line, Tumor (PMID 25466987)
- the compound affects regulation of immune response to tumor cell, in T-Lymphocytes, Cell Line, Transformed (PMID 26505785)

Compound: Asbestos (MeSH D001194)
